Organism: Homo sapiens

Regulation collected from pathway and interaction resources:
- BIRC6+RPS27A complex activates [this gene product] [SIGNOR; PMID 34199813]
- BIRC6+UBA52 complex activates [this gene product] [SIGNOR; PMID 34199813]
- BIRC6+UBB complex activates [this gene product] [SIGNOR; PMID 34199813]
- BIRC6+UBC complex activates [this gene product] [SIGNOR; PMID 34199813]
- RPS27A+UBE2A complex activates [this gene product] [SIGNOR; PMID 34199813]
- RPS27A+UBE2B complex activates [this gene product] [SIGNOR; PMID 34199813]
- RPS27A+UBE2C complex activates [this gene product] [SIGNOR; PMID 34199813]
- RPS27A+UBE2D1 complex activates [this gene product] [SIGNOR; PMID 34199813]
- RPS27A+UBE2D2 complex activates [this gene product] [SIGNOR; PMID 34199813]
- RPS27A+UBE2D3 complex activates [this gene product] [SIGNOR; PMID 34199813]
- RPS27A+UBE2D4 complex activates [this gene product] [SIGNOR; PMID 34199813]
- RPS27A+UBE2E1 complex activates [this gene product] [SIGNOR; PMID 34199813]
- RPS27A+UBE2E2 complex activates [this gene product] [SIGNOR; PMID 34199813]
- RPS27A+UBE2E3 complex activates [this gene product] [SIGNOR; PMID 34199813]
- RPS27A+UBE2G1 complex activates [this gene product] [SIGNOR; PMID 34199813]
- RPS27A+UBE2G2 complex activates [this gene product] [SIGNOR; PMID 34199813]
- RPS27A+UBE2H complex activates [this gene product] [SIGNOR; PMID 34199813]
- RPS27A+UBE2I complex activates [this gene product] [SIGNOR; PMID 34199813]
- RPS27A+UBE2J1 complex activates [this gene product] [SIGNOR; PMID 34199813]
- RPS27A+UBE2J2 complex activates [this gene product] [SIGNOR; PMID 34199813]
- RPS27A+UBE2K complex activates [this gene product] [SIGNOR; PMID 34199813]
- RPS27A+UBE2L3 complex activates [this gene product] [SIGNOR; PMID 34199813]
- RPS27A+UBE2L5 complex activates [this gene product] [SIGNOR; PMID 34199813]
- RPS27A+UBE2L6 complex activates [this gene product] [SIGNOR; PMID 34199813]
- RPS27A+UBE2M complex activates [this gene product] [SIGNOR; PMID 34199813]
- RPS27A+UBE2N complex activates [this gene product] [SIGNOR; PMID 34199813]
- RPS27A+UBE2NL complex activates [this gene product] [SIGNOR; PMID 34199813]
- RPS27A+UBE2Q1 complex activates [this gene product] [SIGNOR; PMID 34199813]
- RPS27A+UBE2Q2 complex activates [this gene product] [SIGNOR; PMID 34199813]
- RPS27A+UBE2R2 complex activates [this gene product] [SIGNOR; PMID 34199813]
- RPS27A+UBE2S complex activates [this gene product] [SIGNOR; PMID 34199813]
- RPS27A+UBE2T complex activates [this gene product] [SIGNOR; PMID 34199813]
- RPS27A+UBE2U complex activates [this gene product] [SIGNOR; PMID 34199813]
- RPS27A+UBE2V1 complex activates [this gene product] [SIGNOR; PMID 34199813]
- RPS27A+UBE2V2 complex activates [this gene product] [SIGNOR; PMID 34199813]
- RPS27A+UBE2W complex activates [this gene product] [SIGNOR; PMID 34199813]
- RPS27A+UBE2Z complex activates [this gene product] [SIGNOR; PMID 34199813]
- UBA52+UBE2A complex activates [this gene product] [SIGNOR; PMID 34199813]
- UBA52+UBE2B complex activates [this gene product] [SIGNOR; PMID 34199813]
- UBA52+UBE2C complex activates [this gene product] [SIGNOR; PMID 34199813]
- UBA52+UBE2D1 complex activates [this gene product] [SIGNOR; PMID 34199813]
- UBA52+UBE2D2 complex activates [this gene product] [SIGNOR; PMID 34199813]
- UBA52+UBE2D3 complex activates [this gene product] [SIGNOR; PMID 34199813]
- UBA52+UBE2D4 complex activates [this gene product] [SIGNOR; PMID 34199813]
- UBA52+UBE2E1 complex activates [this gene product] [SIGNOR; PMID 34199813]
- UBA52+UBE2E2 complex activates [this gene product] [SIGNOR; PMID 34199813]
- UBA52+UBE2E3 complex activates [this gene product] [SIGNOR; PMID 34199813]
- UBA52+UBE2G1 complex activates [this gene product] [SIGNOR; PMID 34199813]
- UBA52+UBE2G2 complex activates [this gene product] [SIGNOR; PMID 34199813]
- UBA52+UBE2H complex activates [this gene product] [SIGNOR; PMID 34199813]
- UBA52+UBE2I complex activates [this gene product] [SIGNOR; PMID 34199813]
- UBA52+UBE2J1 complex activates [this gene product] [SIGNOR; PMID 34199813]
- UBA52+UBE2J2 complex activates [this gene product] [SIGNOR; PMID 34199813]
- UBA52+UBE2K complex activates [this gene product] [SIGNOR; PMID 34199813]
- UBA52+UBE2L3 complex activates [this gene product] [SIGNOR; PMID 34199813]
- UBA52+UBE2L5 complex activates [this gene product] [SIGNOR; PMID 34199813]
- UBA52+UBE2L6 complex activates [this gene product] [SIGNOR; PMID 34199813]
- UBA52+UBE2M complex activates [this gene product] [SIGNOR; PMID 34199813]
- UBA52+UBE2N complex activates [this gene product] [SIGNOR; PMID 34199813]
- UBA52+UBE2NL complex activates [this gene product] [SIGNOR; PMID 34199813]
- UBA52+UBE2Q1 complex activates [this gene product] [SIGNOR; PMID 34199813]
- UBA52+UBE2Q2 complex activates [this gene product] [SIGNOR; PMID 34199813]
- UBA52+UBE2R2 complex activates [this gene product] [SIGNOR; PMID 34199813]
- UBA52+UBE2S complex activates [this gene product] [SIGNOR; PMID 34199813]
- UBA52+UBE2T complex activates [this gene product] [SIGNOR; PMID 34199813]
- UBA52+UBE2U complex activates [this gene product] [SIGNOR; PMID 34199813]
- UBA52+UBE2V1 complex activates [this gene product] [SIGNOR; PMID 34199813]
- UBA52+UBE2V2 complex activates [this gene product] [SIGNOR; PMID 34199813]
- UBA52+UBE2W complex activates [this gene product] [SIGNOR; PMID 34199813]
- UBA52+UBE2Z complex activates [this gene product] [SIGNOR; PMID 34199813]
- UBB+UBE2A complex activates [this gene product] [SIGNOR; PMID 34199813]
- UBB+UBE2B complex activates [this gene product] [SIGNOR; PMID 34199813]
- UBB+UBE2C complex activates [this gene product] [SIGNOR; PMID 34199813]
- UBB+UBE2D1 complex activates [this gene product] [SIGNOR; PMID 34199813]
- UBB+UBE2D2 complex activates [this gene product] [SIGNOR; PMID 34199813]
- UBB+UBE2D3 complex activates [this gene product] [SIGNOR; PMID 34199813]
- UBB+UBE2D4 complex activates [this gene product] [SIGNOR; PMID 34199813]
- UBB+UBE2E1 complex activates [this gene product] [SIGNOR; PMID 34199813]
- UBB+UBE2E2 complex activates [this gene product] [SIGNOR; PMID 34199813]
- UBB+UBE2E3 complex activates [this gene product] [SIGNOR; PMID 34199813]
- UBB+UBE2G1 complex activates [this gene product] [SIGNOR; PMID 34199813]
- UBB+UBE2G2 complex activates [this gene product] [SIGNOR; PMID 34199813]
- UBB+UBE2H complex activates [this gene product] [SIGNOR; PMID 34199813]
- UBB+UBE2I complex activates [this gene product] [SIGNOR; PMID 34199813]
- UBB+UBE2J1 complex activates [this gene product] [SIGNOR; PMID 34199813]
- UBB+UBE2J2 complex activates [this gene product] [SIGNOR; PMID 34199813]
- UBB+UBE2K complex activates [this gene product] [SIGNOR; PMID 34199813]
- UBB+UBE2L3 complex activates [this gene product] [SIGNOR; PMID 34199813]
- UBB+UBE2L5 complex activates [this gene product] [SIGNOR; PMID 34199813]
- UBB+UBE2L6 complex activates [this gene product] [SIGNOR; PMID 34199813]
- UBB+UBE2M complex activates [this gene product] [SIGNOR; PMID 34199813]
- UBB+UBE2N complex activates [this gene product] [SIGNOR; PMID 34199813]
- UBB+UBE2NL complex activates [this gene product] [SIGNOR; PMID 34199813]
- UBB+UBE2Q1 complex activates [this gene product] [SIGNOR; PMID 34199813]
- UBB+UBE2Q2 complex activates [this gene product] [SIGNOR; PMID 34199813]
- UBB+UBE2R2 complex activates [this gene product] [SIGNOR; PMID 34199813]
- UBB+UBE2S complex activates [this gene product] [SIGNOR; PMID 34199813]
- UBB+UBE2T complex activates [this gene product] [SIGNOR; PMID 34199813]
- UBB+UBE2U complex activates [this gene product] [SIGNOR; PMID 34199813]
- UBB+UBE2V1 complex activates [this gene product] [SIGNOR; PMID 34199813]
- UBB+UBE2V2 complex activates [this gene product] [SIGNOR; PMID 34199813]
- UBB+UBE2W complex activates [this gene product] [SIGNOR; PMID 34199813]
- UBB+UBE2Z complex activates [this gene product] [SIGNOR; PMID 34199813]
- UBC+UBE2A complex activates [this gene product] [SIGNOR; PMID 34199813]
- UBC+UBE2B complex activates [this gene product] [SIGNOR; PMID 34199813]
- UBC+UBE2C complex activates [this gene product] [SIGNOR; PMID 34199813]
- UBC+UBE2D1 complex activates [this gene product] [SIGNOR; PMID 34199813]
- UBC+UBE2D2 complex activates [this gene product] [SIGNOR; PMID 34199813]
- UBC+UBE2D3 complex activates [this gene product] [SIGNOR; PMID 34199813]
- UBC+UBE2D4 complex activates [this gene product] [SIGNOR; PMID 34199813]
- UBC+UBE2E1 complex activates [this gene product] [SIGNOR; PMID 34199813]
- UBC+UBE2E2 complex activates [this gene product] [SIGNOR; PMID 34199813]
- UBC+UBE2E3 complex activates [this gene product] [SIGNOR; PMID 34199813]
- UBC+UBE2G1 complex activates [this gene product] [SIGNOR; PMID 34199813]
- UBC+UBE2G2 complex activates [this gene product] [SIGNOR; PMID 34199813]
- UBC+UBE2H complex activates [this gene product] [SIGNOR; PMID 34199813]
- UBC+UBE2I complex activates [this gene product] [SIGNOR; PMID 34199813]
- UBC+UBE2J1 complex activates [this gene product] [SIGNOR; PMID 34199813]
- UBC+UBE2J2 complex activates [this gene product] [SIGNOR; PMID 34199813]
- UBC+UBE2K complex activates [this gene product] [SIGNOR; PMID 34199813]
- UBC+UBE2L3 complex activates [this gene product] [SIGNOR; PMID 34199813]
- UBC+UBE2L5 complex activates [this gene product] [SIGNOR; PMID 34199813]
- UBC+UBE2L6 complex activates [this gene product] [SIGNOR; PMID 34199813]
- UBC+UBE2M complex activates [this gene product] [SIGNOR; PMID 34199813]
- UBC+UBE2N complex activates [this gene product] [SIGNOR; PMID 34199813]
- UBC+UBE2NL complex activates [this gene product] [SIGNOR; PMID 34199813]
- UBC+UBE2Q1 complex activates [this gene product] [SIGNOR; PMID 34199813]
- UBC+UBE2Q2 complex activates [this gene product] [SIGNOR; PMID 34199813]
- UBC+UBE2R2 complex activates [this gene product] [SIGNOR; PMID 34199813]
- UBC+UBE2S complex activates [this gene product] [SIGNOR; PMID 34199813]
- UBC+UBE2T complex activates [this gene product] [SIGNOR; PMID 34199813]
- UBC+UBE2U complex activates [this gene product] [SIGNOR; PMID 34199813]
- UBC+UBE2V1 complex activates [this gene product] [SIGNOR; PMID 34199813]
- UBC+UBE2V2 complex activates [this gene product] [SIGNOR; PMID 34199813]
- UBC+UBE2W complex activates [this gene product] [SIGNOR; PMID 34199813]
- UBC+UBE2Z complex activates [this gene product] [SIGNOR; PMID 34199813]
- E2F4 (Transcription factor E2F4) regulates transcription of [this gene product] [HTRIdb; PMID 17531812]
- Binding partners, no direction known: CKS1B [HINT, HuRI, IntAct; PMID 33961781, 32296183]; MINDY3 [HINT, HuRI, IntAct; PMID 33961781, 32296183]

Intercellular roles and location: intracellular

Target: TRIM49
Identifier: P0CI25
Protein name: Tripartite motif-containing protein 49